microRNA: hsa-miR-3925-3p
Species: Mus musculus
Database: miRTarBase
Content: experimentally tested microRNA to target interactions; genes are those of the organism named

Weak evidence from HITS-CLIP聽, PMID 24038734 (1):
- Ing5 (inhibitor of growth family, member 5)
